Cyclic AMP-dependent transcription factor ATF-4 (ATF4, UniProt P18848)

Organism: Homo sapiens

Regulation:
cAMP-dependent protein kinase catalytic subunit alpha activates (+) Cyclic AMP-dependent transcription factor ATF-4
Cyclic AMP-dependent transcription factor ATF-4 activates (+) Lutropin subunit beta
Cyclic AMP-dependent transcription factor ATF-4 activates (+) Glycoprotein hormones alpha chain
Cyclic AMP-dependent transcription factor ATF-4 activates (+) Follitropin subunit beta
cAMP-dependent protein kinase catalytic subunit alpha activates (+) [Cyclic AMP-dependent transcription factor ATF-4:Phosphate]
[Cyclic AMP-dependent transcription factor ATF-4:Phosphate] activates (+) Follitropin subunit beta
[Cyclic AMP-dependent transcription factor ATF-4:Phosphate] activates (+) Lutropin subunit beta
[Cyclic AMP-dependent transcription factor ATF-4:Phosphate] activates (+) Glycoprotein hormones alpha chain

Function:
Transcriptional activator. Binds the cAMP response element (CRE) (consensus:5'-GTGACGT[AC][AG]-3'), a sequence present in many viral and cellular promoters. It binds to a Tax- responsive enhancer element in the long terminal repeat of HTLV-I